Relations of Homo sapiens RNF180 in Comparative Toxicogenomics Database, through Pathway Commons
Gene-to-gene relations here were derived automatically, often by joining two papers through a shared chemical. They need not mean that one gene acts on the other.

RNF180 is affected by (-)-epigallocatechin 3-gallate [PMID 22079256]; Aflatoxin B2 alpha [PMID 30157460]; Arsenic [PMID 25304211]; CGP 52608 [PMID 28238834]; aflatoxin B1 [PMID 30157460]; atrazine [PMID 22378314, 31315571]; belinostat [PMID 27188386]; benzo[a]pyrene [PMID 27901495]; cisplatin [PMID 27392435]; doxorubicin [PMID 29803840]; methylmercury chloride [PMID 28001369]; nickel atom [PMID 24768652, 25583101]; paracetamol [PMID 26690555, 33387578]; potassium chromate [PMID 22079256]; triclosan [PMID 30510588]; valproic acid [PMID 29154799].
RNF180 is in a complex with RORA.